Left side:
- 1,6-dihydroxyphenazine N(5)-oxide [1,6-dihydroxyphenazine N5-oxide(1−)]: CHEBI:192371; formula C12H7N2O3, charge -1; SMILES [O-]c1cccc2nc3c(O)cccc3[n+]([O-])c12
- NADPH [NADPH(4−)]: CHEBI:57783; formula C21H26N7O17P3, charge -4; SMILES NC(=O)C1=CN([C@@H]2O[C@H](COP(=O)([O-])OP(=O)([O-])OC[C@H]3O[C@@H](n4cnc5c(N)ncnc54)[C@H](OP(=O)([O-])[O-])[C@@H]3O)[C@@H](O)[C@H]2O)C=CC1
- O2 [dioxygen]: CHEBI:15379; formula O2, charge 0; SMILES O=O
Right side:
- 1,6-dihydroxyphenazine N(5),N(10)-dioxide [1,6-dihydroxyphenazine N5,N10-dioxide(2−)]: CHEBI:192372; formula C12H6N2O4, charge -2; SMILES [O-]c1cccc2c1[n+]([O-])c1cccc([O-])c1[n+]2[O-]
- NADP(+) [NADP(3−)]: CHEBI:58349; formula C21H25N7O17P3, charge -3; SMILES NC(=O)c1ccc[n+]([C@@H]2O[C@H](COP(=O)([O-])OP(=O)([O-])OC[C@H]3O[C@@H](n4cnc5c(N)ncnc54)[C@H](OP(=O)([O-])[O-])[C@@H]3O)[C@@H](O)[C@H]2O)c1
- H2O [water]: CHEBI:15377; formula H2O, charge 0; SMILES O
Reaction SMILES (left to right): [O-]C1=CC=CC2=NC3=C(O)C=CC=C3[N+]([O-])=C12.NC(=O)C1=CN([C@@H]2O[C@H](COP(=O)([O-])OP(=O)([O-])OC[C@H]3O[C@@H](N4C=NC5=C4N=CN=C5N)[C@H](OP(=O)([O-])[O-])[C@@H]3O)[C@@H](O)[C@H]2O)C=CC1.O=O>>[O-]C1=CC=CC2=[N+]([O-])C3=C([O-])C=CC=C3[N+]([O-])=C12.NC(=O)C1=CC=C[N+]([C@@H]2O[C@H](COP(=O)([O-])OP(=O)([O-])OC[C@H]3O[C@@H](N4C=NC5=C4N=CN=C5N)[C@H](OP(=O)([O-])[O-])[C@@H]3O)[C@@H](O)[C@H]2O)=C1.[H]O[H]
Status: approved, chemically balanced.

Enzymes curated in Swiss-Prot (1 proteins, 1 organisms):
- Lysobacter antibioticus: phzNO1, Phenazine N-monooxygenase PhzNO1 (A0A172J1R7; physiological direction left-to-right; experimental; PMID:29510028)

Literature: PMID:27145204, PMID:29510028

These participants make up RHEA:72651: 1,6-dihydroxyphenazine N(5)-oxide + NADPH + O2 = 1,6-dihydroxyphenazine N(5),N(10)-dioxide + NADP(+) + H2O
